SynGO synapse annotation of Hnrnpul1
Organism: Mus musculus
Type: Gene Ontology causal activity model
Rationale: The protein co-purifies with post-synaptic densities in a purification scheme starting from juvenile mouse hippocampus, and is identified by mass spectrometry. - The protein is listed in Sup.Table S12 tab "other fractions". 19/09/2018 Pim - Protein mentioned on row 2525 of Suppl.Table.12. Experimental description: "juvenile mouse hippocampus"
Gene products: Hnrnpul1

Annotated activities:
1. activity of Hnrnpul1 [cell fractionation, mass spectrometry: PMID 25211037]
   occurs in: synapse (part of hippocampal formation) [PMID 25211037]